Potential involvement of aberrant Beta-adrenergic stimulation of the GR-WNK4-NCC pathway in salt-sensitive hypertension
Mechanism of Salt-Sensitive Hypertension: Focus on Adrenal and Sympathetic Nervous Systems. Toshiro Fujita. J Am Soc Nephrol. 2014 Jun;25(6):1148-1155. PMC4033384, F2

The potential involvement of aberrant β-adrenergic stimulation of the GR-WNK4-NCC pathway in salt-sensitive hypertension. Arrowhead lines and T-shaped lines indicate activation and inhibition, respectively. HDAC8, histone deacetylase 8; nGRE, negative glucocorticoid response element; PKA, protein kinase A. Modified from reference , with permission.
